Isoflurophate
Homo sapiens, Comparative Toxicogenomics Database, MeSH D007531

Isoflurophate binds to protein:
- DDC, GAD1, GAD2, HDC (PMID 35151785)
- ALB (PMID 15525694)
- TF (PMID 18930948)

Isoflurophate results in decreased activity of protein:
- ACHE (PMID 18344198)
- BCHE (PMID 16213467)
- PNPLA6 (PMID 20382209)

Isoflurophate results in decreased degradation of protein:
- NR3C1 (PMID 3545320)

Interactions in context:
- Isoflurophate inhibits the reaction [AADAC protein results in decreased acetylation of Rifabutin] (PMID 21856291)
- Isoflurophate inhibits the reaction [AADAC protein results in decreased acetylation of Rifampin] (PMID 21856291)
- Isoflurophate inhibits the reaction [AADAC protein results in decreased acetylation of rifapentine] (PMID 21856291)
- Fullerenes analog inhibits the reaction [Isoflurophate results in decreased activity of ACHE protein] (PMID 20888407)
- Glucosides inhibits the reaction [Isoflurophate results in decreased activity of ACHE protein] (PMID 20227398)
- N,N'-monomethylenebis(pyridiniumaldoxime) inhibits the reaction [Isoflurophate results in decreased activity of ACHE protein] (PMID 18344198)
- Obidoxime Chloride inhibits the reaction [Isoflurophate results in decreased activity of ACHE protein] (PMID 18344198)
- Oximes inhibits the reaction [Isoflurophate results in decreased activity of ACHE protein] (PMID 18344198)
- pralidoxime inhibits the reaction [Isoflurophate results in decreased activity of ACHE protein] (PMID 18344198, 20227398)
- Trimedoxime inhibits the reaction [Isoflurophate results in decreased activity of ACHE protein] (PMID 18344198)
- Glucosides inhibits the reaction [Isoflurophate results in decreased activity of BCHE protein] (PMID 20227398)
- Isoflurophate inhibits the reaction [BCHE protein results in increased hydrolysis of Butyrylthiocholine] (PMID 32278739)
- pralidoxime inhibits the reaction [Isoflurophate inhibits the reaction [BCHE protein results in increased hydrolysis of Butyrylthiocholine]] (PMID 32278739)
- pralidoxime inhibits the reaction [Isoflurophate results in decreased activity of BCHE protein] (PMID 20227398)
- Isoflurophate binds to [DDC protein binds to Pyridoxal Phosphate] (PMID 35151785)
- Isoflurophate binds to [GAD1 protein binds to Pyridoxal Phosphate] (PMID 35151785)
- Isoflurophate binds to [GAD2 protein binds to Pyridoxal Phosphate] (PMID 35151785)
- Isoflurophate binds to [HDC protein binds to Pyridoxal Phosphate] (PMID 35151785)
- PEPD protein results in decreased susceptibility to Isoflurophate (PMID 22982776)
- PEPD protein results in increased hydrolysis of Isoflurophate (PMID 20176006, 22120822, 22677456)
- PNPLA6 protein mutant form affects the susceptibility to Isoflurophate (PMID 20382209)
- 2-hydroxyquinoline inhibits the reaction [PON1 protein results in increased hydrolysis of Isoflurophate] (PMID 21382471)
- PON1 protein results in increased hydrolysis of Isoflurophate (PMID 20176006, 21382471)
